Organism: Neisseria meningitidis serogroup A / serotype 4A (strain DSM 15465 / Z2491)

Sub-pathway: CMP-3-deoxy-D-manno-octulosonate from 3-deoxy-D-manno-octulosonate and CTP
Step 1 of 1: 3-deoxy-manno-octulosonate cytidylyltransferase, gene kdsB (NMA0875), UniProt A1IQS6, EC 2.7.7.38
  3-deoxy-alpha-D-manno-oct-2-ulosonate + CTP = CMP-3-deoxy-beta-D-manno-octulosonate + diphosphate [RHEA:23448]
  Location: Cytoplasm
  Evidence for the pathway: by sequence model

Pathway: CMP-3-deoxy-D-manno-octulosonate biosynthesis (nucleotide-sugar biosynthesis) in Neisseria meningitidis serogroup A / serotype 4A (strain DSM 15465 / Z2491).
